Reaction: NADP+ + Decanoyl-CoA <-> H+ + NADPH + trans-Dec-2-enoyl-CoA (SABIO-RK)
Pathways: Fatty acid elongation; Fatty acid metabolism; Metabolic pathways
KEGG Reaction: R04753
MetaNetX Reaction: MNXR148962
Rhea Reaction: 44962

Bos taurus: trans-2-enoyl-CoA reductase (NADPH) (EC 1.3.1.38), MECR (Q7YS70). Source: Characterization of 2-enoyl thioester reductase from mammals. An ortholog of YBR026p/MRF1`p of the yeast mitochondrial fatty acid synthesis type II (PMID 12654921).
  H+ + NADPH + trans-Dec-2-enoyl-CoA => Decanoyl-CoA + NADP+; rate law Michaelis-Menten; recombinant; pH 7.5, 22 °C; concentration(NADPH) 0.000125 M, kcat 0.52 ± 0.02 s^-1, concentration(trans-Dec-2-enoyl-CoA) 1.25e-06 to 0.0002 M, Km(trans-Dec-2-enoyl-CoA) 4.5e-06 ± 6e-07 M, kcat/Km(trans-Dec-2-enoyl-CoA) 1.15e+05 M^-1 s^-1
Cavia porcellus: trans-2-enoyl-CoA reductase (NADPH) (EC 1.3.1.38), PECR (Q9JIF5). Source: Molecular cloning and expression of mammalian peroxisomal trans-2-enoyl-coenzyme A reductase cDNAs (PMID 10811639).
  NADPH + trans-Dec-2-enoyl-CoA + H+ => NADP+ + Decanoyl-CoA; tissue liver; pH 7.4, 37 °C; concentration(NADPH) 0.0001 M, Km(trans-Dec-2-enoyl-CoA) 1.1e-05 M, concentration(trans-Dec-2-enoyl-CoA) 3e-05 to 4e-05 M
  trans-Dec-2-enoyl-CoA + NADPH + H+ => Decanoyl-CoA + NADP+; tissue liver; recombinant; pH 7.4, 37 °C; Km(trans-Dec-2-enoyl-CoA) 1.8e-05 M, concentration(trans-Dec-2-enoyl-CoA) 3e-05 to 4e-05 M, concentration(NADPH) 0.0001 M
  NADPH + H+ + trans-Dec-2-enoyl-CoA => NADP+ + Decanoyl-CoA; tissue liver; pH 7.4, 37 °C; concentration(trans-Dec-2-enoyl-CoA) 3e-05 M, Km(NADPH) 3.8e-05 M, concentration(NADPH) 0 to 0.0001 M
  trans-Dec-2-enoyl-CoA + H+ + NADPH => NADP+ + Decanoyl-CoA; tissue liver; recombinant; pH 7.4, 37 °C; concentration(trans-Dec-2-enoyl-CoA) 3e-05 M, Km(NADPH) 5.3e-05 M, concentration(NADPH) 0 to 0.0001 M
Homo sapiens: enoyl-[acyl-carrier-protein] reductase (NADPH) (EC 1.3.1.104), MECR (Q9BV79). Source: Structural enzymological studies of 2-enoyl thioester reductase of the human mitochondrial FAS II pathway: new insights into its substrate recognition properties (PMID 18479707).
  trans-Dec-2-enoyl-CoA + NADPH + H+ => Decanoyl-CoA + NADP+; rate law Michaelis-Menten; recombinant; pH 7.5, 22 °C; concentration(trans-Dec-2-enoyl-CoA) 1.25e-06 to 0.0002 M, concentration(NADPH) 0.000125 M, kcat/Km(trans-Dec-2-enoyl-CoA) 1.6e+05 M^-1 s^-1, kcat 1.7 ± 0.04 s^-1, concentration(unknown compound) 0.00027 mg/ml, Km(trans-Dec-2-enoyl-CoA) 1.04e-05 ± 9e-07 M
Homo sapiens: trans-2-enoyl-CoA reductase (NADPH) (EC 1.3.1.38).
  H+ + NADPH + trans-Dec-2-enoyl-CoA => Decanoyl-CoA + NADP+; rate law Michaelis-Menten; recombinant; pH 7.5, 22 °C; kcat/Km(trans-Dec-2-enoyl-CoA) 1.31e+05 M^-1 s^-1, concentration(NADPH) 0.000125 M, kcat 0.93 ± 0.03 s^-1, Km(trans-Dec-2-enoyl-CoA) 7.1e-06 ± 9e-07 M, concentration(trans-Dec-2-enoyl-CoA) 1.25e-06 to 0.0002 M
Rattus norvegicus: trans-2-enoyl-CoA reductase (NADPH) (EC 1.3.1.38). Source: Biochemical properties of short- and long-chain rat liver microsomal trans-2-enoyl coenzyme A reductase (PMID 6416174).
  trans-Dec-2-enoyl-CoA + NADPH + H+ => NADP+ + Decanoyl-CoA; tissue liver; concentration(NADPH) 0.0005 M, concentration(trans-Dec-2-enoyl-CoA) 5e-05 M, Vmax 3.667e-07 mol s^-1 g^-1
  NADPH + H+ + trans-Dec-2-enoyl-CoA => NADP+ + Decanoyl-CoA; tissue liver; activated by Bovine serum albumin; concentration(NADPH) 0.0005 M, Vmax 7e-07 mol s^-1 g^-1, concentration(Bovine serum albumin) 5e-05 M, concentration(trans-Dec-2-enoyl-CoA) 5e-05 M